Amlodipine and benazepril
KEGG drug D11069
Also called: Amlobenz (TN); Lotrel (TN)

Properties
- Component: (Amlodipine besylate | Amlodipine maleate | Amlodipine), (Benazepril hydrochloride | Benazepril)

Efficacy
- Antihypertensive

Diseases
- Hypertension

Products
- AMLODIPINE AND BENAZEPRIL HYDROCHLORIDE (A-S Medication Solutions), AMLODIPINE AND BENAZEPRIL HYDROCHLORIDE (A-S Medication Solutions), AMLODIPINE AND BENAZEPRIL HYDROCHLORIDE (A-S Medication Solutions), AMLODIPINE AND BENAZEPRIL HYDROCHLORIDE (A-S Medication Solutions), AMLODIPINE AND BENAZEPRIL HYDROCHLORIDE (A-S Medication Solutions), AMLODIPINE AND BENAZEPRIL HYDROCHLORIDE (A-S Medication Solutions), AMLODIPINE AND BENAZEPRIL HYDROCHLORIDE (A-S Medication Solutions), AMLODIPINE AND BENAZEPRIL HYDROCHLORIDE (Aurobindo Pharma Limited), AMLODIPINE AND BENAZEPRIL HYDROCHLORIDE (AvKARE), AMLODIPINE AND BENAZEPRIL HYDROCHLORIDE (Bryant Ranch Prepack), AMLODIPINE AND BENAZEPRIL HYDROCHLORIDE (Bryant Ranch Prepack), AMLODIPINE AND BENAZEPRIL HYDROCHLORIDE (Bryant Ranch Prepack), AMLODIPINE AND BENAZEPRIL HYDROCHLORIDE (Northwind Pharmaceuticals), AMLODIPINE AND BENAZEPRIL HYDROCHLORIDE (PD-Rx Pharmaceuticals), AMLODIPINE AND BENAZEPRIL HYDROCHLORIDE (PD-Rx Pharmaceuticals), AMLODIPINE AND BENAZEPRIL HYDROCHLORIDE (Preferred Pharmaceuticals), AMLODIPINE AND BENAZEPRIL HYDROCHLORIDE (Proficient Rx LP), AMLODIPINE AND BENAZEPRIL HYDROCHLORIDE (REMEDYREPACK), AMLODIPINE AND BENAZEPRIL HYDROCHLORIDE (REMEDYREPACK), AMLODIPINE AND BENAZEPRIL HYDROCHLORIDE (Rising Pharma Holdings), AMLODIPINE BESYLATE (DIRECT RX), AMLODIPINE BESYLATE AND BENAZEPRIL HYDROCHLORIDE (A-S Medication Solutions), AMLODIPINE BESYLATE AND BENAZEPRIL HYDROCHLORIDE (A-S Medication Solutions), AMLODIPINE BESYLATE AND BENAZEPRIL HYDROCHLORIDE (A-S Medication Solutions), AMLODIPINE BESYLATE AND BENAZEPRIL HYDROCHLORIDE (A-S Medication Solutions), AMLODIPINE BESYLATE AND BENAZEPRIL HYDROCHLORIDE (BluePoint Laboratories), AMLODIPINE BESYLATE AND BENAZEPRIL HYDROCHLORIDE (Bryant Ranch Prepack), AMLODIPINE BESYLATE AND BENAZEPRIL HYDROCHLORIDE (Dr.Reddy's Laboratories Limited), AMLODIPINE BESYLATE AND BENAZEPRIL HYDROCHLORIDE (Dr.Reddy's Laboratories Limited), AMLODIPINE BESYLATE AND BENAZEPRIL HYDROCHLORIDE (Lupin Pharmaceuticals), AMLODIPINE BESYLATE AND BENAZEPRIL HYDROCHLORIDE (Northwind Pharmaceuticals), AMLODIPINE BESYLATE AND BENAZEPRIL HYDROCHLORIDE (Northwind Pharmaceuticals), AMLODIPINE BESYLATE AND BENAZEPRIL HYDROCHLORIDE (PD-Rx Pharmaceuticals), AMLODIPINE BESYLATE AND BENAZEPRIL HYDROCHLORIDE (PD-Rx Pharmaceuticals), AMLODIPINE BESYLATE AND BENAZEPRIL HYDROCHLORIDE (Preferred Pharmaceuticals)

Classification
- Anatomical Therapeutic Chemical (ATC) classification > C CARDIOVASCULAR SYSTEM > C09 AGENTS ACTING ON THE RENIN-ANGIOTENSIN SYSTEM > C09B ACE INHIBITORS, COMBINATIONS > C09BB ACE inhibitors and calcium channel blockers > C09BB13 Benazepril and amlodipine
- USP drug classification > Cardiovascular Agents > Cardiovascular Agents, Combinations > Amlodipine Besylate/ Benazepril Hydrochloride

Comment
- ATC code: C09BB13
- Product: D11069<US>

Cross-references
- PubChem: 375581016
